TRMT61A (Homo sapiens): relations recorded in Comparative Toxicogenomics Database
Gene-to-gene relations here were derived automatically, often by joining two papers through a shared chemical. They need not mean that one gene acts on the other.

TRMT61A has its expression controlled by INS [PMID 28628672].
TRMT61A is affected by 17beta-estradiol [PMID 31614463]; 2,2',4,4'-Tetrabromodiphenyl ether [PMID 31675489]; 2,4,6-tribromophenol [PMID 31675489]; 2,4-dibromophenyl 2,4,6-tribromophenyl ether [PMID 31675489]; 3,3',5,5'-tetrabromobisphenol A [PMID 31675489]; 3-isobutyl-1-methyl-7H-xanthine [PMID 28628672]; Arsenic Trioxide [PMID 20458559]; N(alpha)-methyl-L-tryptophan [PMID 31054353]; S-(1,2-dichlorovinyl)-L-cysteine [PMID 35811015]; acrylamide [PMID 32763439]; aristolochic acid A [PMID 33212167]; benzo[a]pyrene [PMID 30157460]; bisphenol A [PMID 28628672, 29718440, 31675489, 33376534]; cisplatin [PMID 27392435]; copper(II) sulfate [PMID 19549813]; decabromodiphenyl ether [PMID 31675489]; dexamethasone [PMID 28628672]; hydrogen peroxide [PMID 18951874]; indometacin [PMID 28628672]; ivermectin [PMID 32959892]; lipopolysaccharide [PMID 35811015]; menadione [PMID 20044591]; ribonucleotide; silicon dioxide [PMID 25895662]; sunitinib [PMID 31533062].
TRMT61A is affected by temozolomide [PMID 31758290]; theophylline [PMID 18951874]; valproic acid [PMID 17292431, 17963808, 25979313].